Signed signalling graph, receptors to effectors. Organism: Homo sapiens.

calcium atom activates (+) BEST2; CALML6; KCNN4; KCNMA1; AQP5
AQP5 activates (+) AQP5
AQP5 activates (+) Transport
KCNMA1 activates (+) Ion channel
KCNN4 activates (+) Ion channel
CALML6 (any of CALML6, CALML5, CALM1, CALM2, CALM3, CALML3) activates (+) NOS1
NOS1 activates (+) nitric oxide
nitric oxide activates (+) GUCY1A2
GUCY1A2 (any of GUCY1A2, GUCY1A1, GUCY1B1) activates (+) 3',5'-cyclic GMP
3',5'-cyclic GMP activates (+) PRKG1
PRKG1 (any of PRKG1, PRKG2) activates (+) BST1
BST1 (any of BST1, CD38) activates (+) cyclic ADP-beta-D-ribose
cyclic ADP-beta-D-ribose activates (+) RYR3
RYR3 activates (+) Ion channel
BEST2 activates (+) Ion channel
(R)-noradrenaline activates (+) ADRA1D; ADRB1
ADRB1 (any of ADRB1, ADRB2, ADRB3) activates (+) GNAS
GNAS activates (+) ADCY1
ADCY1 (any of ADCY1, ADCY2, ADCY3, ADCY5, ADCY6, ADCY7, ADCY8, ADCY9, ADCY4) activates (+) 3',5'-cyclic AMP
3',5'-cyclic AMP activates (+) PRKACA
PRKACA (any of PRKACA, PRKACB, PRKACG) activates (+) VAMP2
ADRA1D (any of ADRA1D, ADRA1B, ADRA1A) activates (+) GNAQ
acetylcholine activates (+) CHRM3
CHRM3 activates (+) GNAQ
GNAQ activates (+) PLCB1
PLCB1 (any of PLCB1, PLCB2, PLCB3, PLCB4) activates (+) 1D-myo-inositol 1,4,5-trisphosphate; diglyceride
diglyceride activates (+) PRKCA
PRKCA (any of PRKCA, PRKCB, PRKCG) activates (+) Apoptosis / Biological rhythms
1D-myo-inositol 1,4,5-trisphosphate activates (+) ITPR1
ITPR1 (any of ITPR1, ITPR2, ITPR3) activates (+) Ion channel

Genes (51): ADCY1, ADCY2, ADCY3, ADCY4, ADCY5, ADCY6, ADCY7, ADCY8, ADCY9, ADRA1A, ADRA1B, ADRA1D, ADRB1, ADRB2, ADRB3, AQP5, BEST2, BST1, CALM1, CALM2, CALM3, CALML3, CALML5, CALML6, CD38, CHRM3, GNAQ, GNAS, GUCY1A1, GUCY1A2, GUCY1B1, ITPR1, ITPR2, ITPR3, KCNMA1, KCNN4, NOS1, PLCB1, PLCB2, PLCB3, PLCB4, PRKACA, PRKACB, PRKACG, PRKCA, PRKCB, PRKCG, PRKG1, PRKG2, RYR3, VAMP2

Pathway: Salivary secretion